NPY5R (Homo sapiens): relations recorded in Comparative Toxicogenomics Database
Gene-to-gene relations here were derived automatically, often by joining two papers through a shared chemical. They need not mean that one gene acts on the other.

NPY5R is affected by 17beta-estradiol [PMID 19619570, 21185374, 31614463, 36828454]; 2,3,7,8-tetrachlorodibenzodioxine [PMID 19619570]; 2-naphthylamine; CGP 52608 [PMID 28238834]; N-Nitrosopyrrolidine [PMID 32234424]; O-methyleugenol [PMID 32234424]; aflatoxin B1 [PMID 27153756]; all-trans-retinoic acid [PMID 21934132]; benzo[a]pyrene [PMID 27901495]; folic acid [PMID 21867686]; quercitrin [PMID 25193878]; rotenone [PMID 29955902]; trichostatin A [PMID 24935251]; valproic acid [PMID 24935251].
NPY5R is in a complex with RORA.